Subunit: CRYBB3
Organism: Homo sapiens

Complexes listed under this subunit:
1. CRYBB3 x3 [PDB; PDB:3qk3]